Thapsigargin (part 2 of 2)
Mus musculus, Comparative Toxicogenomics Database, MeSH D019284

- Cycloheximide inhibits the reaction [Thapsigargin affects the localization of XIAP mRNA] (PMID 29576526)
- Emetine inhibits the reaction [Thapsigargin affects the localization of XIAP mRNA] (PMID 29576526)

Effects on cell and tissue processes:
- AKT1 protein inhibits the reaction [Thapsigargin results in decreased aconitate hydratase activity], in Heart, Mitochondria (PMID 39477182)
- AKT1 protein inhibits the reaction [[Thapsigargin results in decreased aconitate hydratase activity] which results in decreased activity of MACON1 protein], in Heart, Mitochondria (PMID 39477182)
- Thapsigargin results in decreased aconitate hydratase activity, in Heart, Mitochondria (PMID 39477182)
- [Thapsigargin results in decreased aconitate hydratase activity] which results in decreased activity of MACON1 protein, in Heart, Mitochondria (PMID 39477182)
- Thapsigargin results in increased apoptotic DNA fragmentation, in Pancreas, Cell Line, Tumor (PMID 9541492)
- Acetylcysteine inhibits the reaction [Thapsigargin results in increased apoptotic process], in Hippocampus, Neurons, Cell Line (PMID 20493918)
- AKT1 protein inhibits the reaction [Thapsigargin results in increased apoptotic process], in Myocardium (PMID 39477182)
- Apigenin inhibits the reaction [Thapsigargin results in increased apoptotic process], in Hippocampus, Neurons, Cell Line (PMID 20493918)
- Glutathione inhibits the reaction [Thapsigargin results in increased apoptotic process], in Hippocampus, Neurons, Cell Line (PMID 20493918)
- Masoprocol inhibits the reaction [Thapsigargin results in increased apoptotic process], in Pancreas, Cell Line, Tumor (PMID 9541492)
- mead acid inhibits the reaction [Thapsigargin results in increased apoptotic process], in Pancreas, Cell Line, Tumor (PMID 9541492)
- Thapsigargin promotes the reaction [Morphine results in increased apoptotic process], in Macrophages, Cell Line (PMID 15039469)
- Thapsigargin results in increased apoptotic process, in Cell Line, Transformed, Mesangial Cells (PMID 12606818)
- Thapsigargin results in increased apoptotic process, in Macrophages, Cell Line (PMID 15039469)
- Thapsigargin results in increased apoptotic process, in Hippocampus, Neurons, Cell Line (PMID 20493918)
- Thapsigargin results in increased apoptotic process, in Pancreas, Cell Line, Tumor (PMID 9541492)
- Thapsigargin results in increased apoptotic process, in Myocardium (PMID 39477182)
- Thapsigargin results in decreased autophagosome-lysosome fusion, in Liver, Cell Line (PMID 31862506)
- 2-aminoethyl diphenylborinate inhibits the reaction [6-formylindolo(3,2-b)carbazole promotes the reaction [Thapsigargin results in increased calcium ion transport into cytosol]], in Bone Marrow, Cells, Cultured (PMID 27709270)
- 2-aminoethyl diphenylborinate inhibits the reaction [Thapsigargin results in increased calcium ion transport into cytosol], in Bone Marrow, Cells, Cultured (PMID 27709270)
- 6-formylindolo(3,2-b)carbazole promotes the reaction [Thapsigargin results in increased calcium ion transport into cytosol], in Bone Marrow, Cells, Cultured (PMID 27709270)
- Acetylcysteine inhibits the reaction [6-formylindolo(3,2-b)carbazole promotes the reaction [Thapsigargin results in increased calcium ion transport into cytosol]], in Bone Marrow, Cells, Cultured (PMID 27709270)
- Acetylcysteine inhibits the reaction [Thapsigargin results in increased calcium ion transport into cytosol], in Bone Marrow, Cells, Cultured (PMID 27709270)
- Thapsigargin results in increased calcium ion transport into cytosol, in Bone Marrow, Cells, Cultured (PMID 27709270)
- Thapsigargin results in increased calcium-mediated signaling, in Microglia, Cell Line (PMID 21350800)
- acetovanillone inhibits the reaction [Thapsigargin affects cardiac muscle cell contraction], in Myocytes, Cardiac, Cells, Cultured (PMID 39477182)
- AKT1 protein inhibits the reaction [Thapsigargin affects cardiac muscle cell contraction], in Myocytes, Cardiac, Cells, Cultured (PMID 39477182)
- erastin inhibits the reaction [AKT1 protein inhibits the reaction [Thapsigargin affects cardiac muscle cell contraction]], in Myocytes, Cardiac, Cells, Cultured (PMID 39477182)
- liproxstatin-1 inhibits the reaction [Thapsigargin affects cardiac muscle cell contraction], in Myocytes, Cardiac, Cells, Cultured (PMID 39477182)
- Thapsigargin affects cardiac muscle cell contraction, in Myocytes, Cardiac, Cells, Cultured (PMID 39477182)
- 2-methyl-2H-pyrazole-3-carboxylic acid (2-methyl-4-o-tolylazophenyl)amide inhibits the reaction [Thapsigargin results in decreased cell growth], in Hippocampus, Neurons, Cell Line (PMID 30508555)
- DDIT3 protein affects the reaction [Thapsigargin results in decreased cell growth], in Hippocampus, Neurons, Cell Line (PMID 30508555)
- salubrinal inhibits the reaction [Thapsigargin results in decreased cell growth], in Hippocampus, Neurons, Cell Line (PMID 30508555)
- Thapsigargin results in decreased cell growth, in Hippocampus, Neurons, Cell Line (PMID 30508555)
- [Thapsigargin co-treated with HRAS protein] results in increased cell migration, in Keratinocytes, Cells, Cultured (PMID 24898257)
- [Thapsigargin co-treated with HRAS protein] affects cell population proliferation, in Keratinocytes, Cells, Cultured (PMID 24898257)
- Thapsigargin affects cellular calcium ion homeostasis, in Kidney Tubules, Collecting, Cell Line, Transformed (PMID 39153536)
- Thapsigargin affects cellular calcium ion homeostasis, in Kidney Tubules, Epithelial Cells (PMID 36983052)
- [Thapsigargin affects cellular calcium ion homeostasis] which results in increased abundance of Calcium, in Kidney Tubules, Collecting, Cell Line, Transformed, Intracellular Space (PMID 39153536)
- [Thapsigargin affects cellular calcium ion homeostasis] which results in increased abundance of Calcium, in Kidney Tubules, Epithelial Cells (PMID 36983052)
- Thapsigargin inhibits the reaction [[9-phenanthrol affects cellular calcium ion homeostasis] which results in increased abundance of Calcium], in Bone Marrow, Mast Cells, Cells, Cultured, Cytosol (PMID 28823644)
- Thapsigargin inhibits the reaction [[Cadmium affects cellular calcium ion homeostasis] which results in increased abundance of Calcium], in Kidney Tubules, Epithelial Cells (PMID 36983052)
- Thapsigargin inhibits the reaction [[Oxalic Acid affects the reaction [[[lead acetate results in increased abundance of Lead] which affects cellular calcium ion homeostasis] which results in increased abundance of Calcium]] which results in increased secretion of Calcium Oxalate], in Kidney Tubules, Collecting, Cell Line, Transformed, Extracellular Fluid (PMID 39153536)
- Thapsigargin inhibits the reaction [Quercetin affects cellular calcium ion homeostasis], in Cerebral Cortex, Neurons, Cells, Cultured, Mitochondria (PMID 26363153)
- salubrinal inhibits the reaction [Thapsigargin results in decreased cellular metabolic process], in Hippocampus, Cell Line (PMID 27748814)
- Thapsigargin results in decreased cellular metabolic process, in Hippocampus, Cell Line (PMID 27748814)
- Thapsigargin affects the reaction [HRAS protein affects cellular senescence], in Keratinocytes, Cells, Cultured (PMID 24898257)
- Thapsigargin affects the reaction [PPARD protein affects the reaction [HRAS protein affects cellular senescence]], in Keratinocytes, Cells, Cultured (PMID 24898257)
- AKT1 protein inhibits the reaction [Thapsigargin results in increased collagen fibril organization], in Myocardium (PMID 39477182)
- Thapsigargin results in increased collagen fibril organization, in Myocardium (PMID 39477182)
- NPS R-467 inhibits the reaction [[Thapsigargin affects endoplasmic reticulum calcium ion homeostasis] which results in decreased abundance of Calcium], in Kidney Tubules, Epithelial Cells, Endoplasmic Reticulum (PMID 36983052)
- Thapsigargin affects endoplasmic reticulum calcium ion homeostasis, in Kidney Tubules, Epithelial Cells, Endoplasmic Reticulum (PMID 36983052)
- [Thapsigargin affects endoplasmic reticulum calcium ion homeostasis] which results in decreased abundance of Calcium, in Kidney Tubules, Epithelial Cells, Endoplasmic Reticulum (PMID 36983052)
- Thapsigargin results in increased gluconeogenesis, in Liver (PMID 28223344)
- ursodoxicoltaurine inhibits the reaction [Thapsigargin results in increased gluconeogenesis], in Liver (PMID 28223344)
- AKT1 protein inhibits the reaction [[Thapsigargin affects glutathione metabolic process] which results in decreased abundance of Glutathione], in Heart (PMID 39477182)
- Thapsigargin affects glutathione metabolic process, in Heart (PMID 39477182)
- [Thapsigargin affects glutathione metabolic process] which results in decreased abundance of Glutathione, in Heart (PMID 39477182)
- acetovanillone inhibits the reaction [Thapsigargin results in increased lipid oxidation], in Myocytes, Cardiac, Cells, Cultured (PMID 39477182)
- AKT1 protein inhibits the reaction [Thapsigargin results in increased lipid oxidation], in Myocytes, Cardiac, Cells, Cultured (PMID 39477182)
- erastin inhibits the reaction [AKT1 protein inhibits the reaction [Thapsigargin results in increased lipid oxidation]], in Myocytes, Cardiac, Cells, Cultured (PMID 39477182)
- liproxstatin-1 inhibits the reaction [Thapsigargin results in increased lipid oxidation], in Myocytes, Cardiac, Cells, Cultured (PMID 39477182)
- Thapsigargin results in increased lipid oxidation, in Myocytes, Cardiac, Cells, Cultured (PMID 39477182)
- AKT1 protein inhibits the reaction [Thapsigargin affects mitochondrion organization], in Heart, Mitochondria (PMID 39477182)
- Thapsigargin affects mitochondrion organization, in Heart, Mitochondria (PMID 39477182)
- 4-(3-3,4-p-menthadien-(1,8)-yl)olivetol inhibits the reaction [Thapsigargin results in increased negative regulation of cell population proliferation], in Insulin-Secreting Cells, Cell Line (PMID 30841431)
- O-1602 compound inhibits the reaction [Thapsigargin results in increased negative regulation of cell population proliferation], in Insulin-Secreting Cells, Cell Line (PMID 30841431)
- Thapsigargin results in increased negative regulation of cell population proliferation, in Insulin-Secreting Cells, Cell Line (PMID 30841431)
- [6-(bromomethylene)tetrahydro-3-(1-naphthaleneyl)-2H-pyran-2-one co-treated with arachidonyltrifluoromethane] inhibits the reaction [[Thapsigargin results in increased phospholipid catabolic process] which results in increased abundance of Arachidonic Acid], in Peritoneal Cavity, Macrophages, Cells, Cultured (PMID 23041292)
- Thapsigargin results in increased phospholipid catabolic process, in Peritoneal Cavity, Macrophages, Cells, Cultured (PMID 23041292)
- [Thapsigargin results in increased phospholipid catabolic process] which results in increased abundance of Arachidonic Acid, in Peritoneal Cavity, Macrophages, Cells, Cultured (PMID 23041292)
- [Thapsigargin results in increased phospholipid catabolic process] which results in increased abundance of Oleic Acid, in Peritoneal Cavity, Macrophages, Cells, Cultured (PMID 23041292)
- 4-(3-3,4-p-menthadien-(1,8)-yl)olivetol inhibits the reaction [Thapsigargin results in increased positive regulation of apoptotic process], in Insulin-Secreting Cells, Cell Line (PMID 30841431)
- CREB1 protein promotes the reaction [4-(3-3,4-p-menthadien-(1,8)-yl)olivetol inhibits the reaction [Thapsigargin results in increased positive regulation of apoptotic process]], in Insulin-Secreting Cells, Cell Line (PMID 30841431)
- CREB1 protein promotes the reaction [O-1602 compound inhibits the reaction [Thapsigargin results in increased positive regulation of apoptotic process]], in Insulin-Secreting Cells, Cell Line (PMID 30841431)
- GPR55 protein promotes the reaction [4-(3-3,4-p-menthadien-(1,8)-yl)olivetol inhibits the reaction [Thapsigargin results in increased positive regulation of apoptotic process]], in Insulin-Secreting Cells, Cell Line (PMID 30841431)
- GPR55 protein promotes the reaction [O-1602 compound inhibits the reaction [Thapsigargin results in increased positive regulation of apoptotic process]], in Insulin-Secreting Cells, Cell Line (PMID 30841431)
- O-1602 compound inhibits the reaction [Thapsigargin results in increased positive regulation of apoptotic process], in Insulin-Secreting Cells, Cell Line (PMID 30841431)
- Thapsigargin affects positive regulation of apoptotic process, in Brain, Neurons, Cells, Cultured (PMID 20477944)
- Thapsigargin results in increased positive regulation of apoptotic process, in Insulin-Secreting Cells, Cell Line (PMID 30841431)
- 1,2-bis(2-aminophenoxy)ethane N,N,N',N'-tetraacetic acid acetoxymethyl ester inhibits the reaction [[Thapsigargin co-treated with Calcium] results in increased positive regulation of calcineurin-NFAT signaling cascade], in Neural Stem Cells, Cells, Cultured (PMID 24990931)
- 4-methyl-4'-(3,5-bis(trifluoromethyl)-1H-pyrazol-1-yl)-1,2,3-thiadiazole-5-carboxanilide inhibits the reaction [[Thapsigargin co-treated with Calcium] results in increased positive regulation of calcineurin-NFAT signaling cascade], in Neural Stem Cells, Cells, Cultured (PMID 24990931)
- [Thapsigargin co-treated with Calcium] results in increased positive regulation of calcineurin-NFAT signaling cascade, in Neural Stem Cells, Cells, Cultured (PMID 24990931)
- [ATG5 protein mutant form results in increased susceptibility to Thapsigargin] which results in increased positive regulation of cell death, in Oligodendrocyte Precursor Cells (PMID 29793971)
- Thapsigargin results in increased positive regulation of cytosolic calcium ion concentration, in Bone Marrow, Mast Cells, Cells, Cultured (PMID 19467708)
- Thapsigargin results in increased positive regulation of hydrogen peroxide biosynthetic process, in Bone Marrow, Mast Cells, Cells, Cultured (PMID 19467708)
- Thapsigargin inhibits the reaction [7,14-dihydroxydocosa-4,8,10,12,16,19-hexaenoic acid inhibits the reaction [Palmitic Acid results in increased positive regulation of IRE1-mediated unfolded protein response]], in Hepatocytes, Cells, Cultured (PMID 29414781)
- Thapsigargin promotes the reaction [Arsenic Trioxide results in increased positive regulation of PERK-mediated unfolded protein response], in Embryo, Mammalian, Fibroblasts, Cells, Cultured (PMID 27638049)
- 1,2-bis(2-aminophenoxy)ethane N,N,N',N'-tetraacetic acid acetoxymethyl ester inhibits the reaction [Thapsigargin results in increased positive regulation of release of sequestered calcium ion into cytosol], in Neural Stem Cells, Cells, Cultured (PMID 24990931)
- Egtazic Acid inhibits the reaction [Thapsigargin results in increased positive regulation of release of sequestered calcium ion into cytosol], in Neural Stem Cells, Cells, Cultured (PMID 24990931)
- N-arachidonylglycine promotes the reaction [Thapsigargin results in increased positive regulation of release of sequestered calcium ion into cytosol], in Cerebral Cortex, Neurons, Cells, Cultured (PMID 29630867)
- Thapsigargin results in increased positive regulation of release of sequestered calcium ion into cytosol, in Neural Stem Cells, Cells, Cultured (PMID 24990931)
- Thapsigargin results in increased positive regulation of release of sequestered calcium ion into cytosol, in Cerebral Cortex, Neurons, Cells, Cultured (PMID 29630867)
- [Thapsigargin results in increased positive regulation of release of sequestered calcium ion into cytosol] which results in increased store-operated calcium entry, in Neural Stem Cells, Cells, Cultured (PMID 24990931)
- Thapsigargin inhibits the reaction [7,14-dihydroxydocosa-4,8,10,12,16,19-hexaenoic acid inhibits the reaction [Palmitic Acid results in increased positive regulation of sequestering of triglyceride]], in Hepatocytes, Cells, Cultured (PMID 29414781)
- Thapsigargin results in increased positive regulation of stress granule assembly, in Myoblasts, Cell Line (PMID 27030674)
- [Thapsigargin results in increased positive regulation of stress granule assembly] which affects the localization of DDX3X protein, in Myoblasts, Cell Line (PMID 27030674)
- [Thapsigargin results in increased positive regulation of stress granule assembly] which affects the localization of PABPC1 protein, in Myoblasts, Cell Line (PMID 27030674)
- [Thapsigargin results in increased positive regulation of stress granule assembly] which affects the localization of TIA1 protein, in Myoblasts, Cell Line (PMID 27030674)
- Thapsigargin results in increased positive regulation of translation initiation in response to endoplasmic reticulum stress, in CHO Cells (PMID 16330322)
- Guanabenz inhibits the reaction [imeglimin inhibits the reaction [Thapsigargin results in increased positive regulation of type B pancreatic cell apoptotic process]], in Insulin-Secreting Cells (PMID 34588186)
- imeglimin inhibits the reaction [Thapsigargin results in increased positive regulation of type B pancreatic cell apoptotic process], in Insulin-Secreting Cells (PMID 34588186)
- Thapsigargin results in increased positive regulation of type B pancreatic cell apoptotic process, in Insulin-Secreting Cells (PMID 34588186)
- AKT1 protein inhibits the reaction [Thapsigargin results in increased protein oxidation], in Heart (PMID 39477182)
- Thapsigargin results in increased protein oxidation, in Heart (PMID 39477182)
- AKT1 protein inhibits the reaction [[Thapsigargin affects regulation of mitochondrial membrane permeability involved in apoptotic process] which results in decreased abundance of NAD], in Heart, Mitochondria (PMID 39477182)
- Thapsigargin affects regulation of mitochondrial membrane permeability involved in apoptotic process, in Heart, Mitochondria (PMID 39477182)
- [Thapsigargin affects regulation of mitochondrial membrane permeability involved in apoptotic process] which results in decreased abundance of NAD, in Heart, Mitochondria (PMID 39477182)
- AKT1 protein inhibits the reaction [Thapsigargin affects regulation of mitochondrial membrane potential], in Heart, Mitochondria (PMID 39477182)
- Apigenin inhibits the reaction [Thapsigargin results in decreased regulation of mitochondrial membrane potential], in Hippocampus, Neurons, Cell Line (PMID 20493918)
- Thapsigargin affects regulation of mitochondrial membrane potential, in Heart, Mitochondria (PMID 39477182)
- Thapsigargin results in decreased regulation of mitochondrial membrane potential, in Hippocampus, Neurons, Cell Line (PMID 20493918)
- Thapsigargin results in increased response to endoplasmic reticulum stress, in Brain, Neurons, Cells, Cultured (PMID 20477944)
- Apigenin inhibits the reaction [Thapsigargin results in increased response to oxidative stress], in Hippocampus, Neurons, Cell Line (PMID 20493918)
- Thapsigargin results in increased response to oxidative stress, in Hippocampus, Neurons, Cell Line (PMID 20493918)
- 1,2-bis(2-aminophenoxy)ethane N,N,N',N'-tetraacetic acid acetoxymethyl ester inhibits the reaction [[Thapsigargin co-treated with Calcium] results in increased store-operated calcium entry], in Neural Stem Cells, Cells, Cultured (PMID 24990931)
- 2-aminoethyl diphenylborinate affects the reaction [[Thapsigargin co-treated with Calcium] results in increased store-operated calcium entry], in Neural Stem Cells, Cells, Cultured (PMID 24990931)
- 4-methyl-4'-(3,5-bis(trifluoromethyl)-1H-pyrazol-1-yl)-1,2,3-thiadiazole-5-carboxanilide inhibits the reaction [[Thapsigargin co-treated with Calcium] results in increased store-operated calcium entry], in Neural Stem Cells, Cells, Cultured (PMID 24990931)
- Egtazic Acid inhibits the reaction [[Thapsigargin co-treated with Calcium] results in increased store-operated calcium entry], in Neural Stem Cells, Cells, Cultured (PMID 24990931)
- Lanthanum inhibits the reaction [[Thapsigargin co-treated with Calcium] results in increased store-operated calcium entry], in Neural Stem Cells, Cells, Cultured (PMID 24990931)
- ORAI1 protein mutant form inhibits the reaction [[Thapsigargin co-treated with Calcium] results in increased store-operated calcium entry], in Neural Stem Cells, Cells, Cultured (PMID 24990931)
- ORAI1 protein promotes the reaction [[Thapsigargin co-treated with Calcium] results in increased store-operated calcium entry], in Neural Stem Cells, Cells, Cultured (PMID 24990931)
- STIM1 protein promotes the reaction [[Thapsigargin co-treated with Calcium] results in increased store-operated calcium entry], in Neural Stem Cells, Cells, Cultured (PMID 24990931)
- [Thapsigargin co-treated with Calcium] results in increased store-operated calcium entry, in Neural Stem Cells, Cells, Cultured (PMID 24990931)
- Cycloheximide inhibits the reaction [Thapsigargin affects stress granule assembly], in NIH 3T3 Cells (PMID 29576526)
- Cycloheximide inhibits the reaction [[Thapsigargin affects the localization of AGO3 mRNA] which affects stress granule assembly], in NIH 3T3 Cells (PMID 29576526)
- Cycloheximide inhibits the reaction [[Thapsigargin affects the localization of BRCA1 mRNA] which affects stress granule assembly], in NIH 3T3 Cells (PMID 29576526)
- Cycloheximide inhibits the reaction [[Thapsigargin affects the localization of CREB1 mRNA] which affects stress granule assembly], in NIH 3T3 Cells (PMID 29576526)
- Cycloheximide inhibits the reaction [[Thapsigargin affects the localization of RICTOR mRNA] which affects stress granule assembly], in NIH 3T3 Cells (PMID 29576526)
- Cycloheximide inhibits the reaction [[Thapsigargin affects the localization of XIAP mRNA] which affects stress granule assembly], in NIH 3T3 Cells (PMID 29576526)
- Emetine inhibits the reaction [Thapsigargin affects stress granule assembly], in NIH 3T3 Cells (PMID 29576526)
- Emetine inhibits the reaction [[Thapsigargin affects the localization of AGO3 mRNA] which affects stress granule assembly], in NIH 3T3 Cells (PMID 29576526)
- Emetine inhibits the reaction [[Thapsigargin affects the localization of BRCA1 mRNA] which affects stress granule assembly], in NIH 3T3 Cells (PMID 29576526)
- Emetine inhibits the reaction [[Thapsigargin affects the localization of CREB1 mRNA] which affects stress granule assembly], in NIH 3T3 Cells (PMID 29576526)
- Emetine inhibits the reaction [[Thapsigargin affects the localization of RICTOR mRNA] which affects stress granule assembly], in NIH 3T3 Cells (PMID 29576526)
- Emetine inhibits the reaction [[Thapsigargin affects the localization of XIAP mRNA] which affects stress granule assembly], in NIH 3T3 Cells (PMID 29576526)
- [Thapsigargin affects the localization of AGO3 mRNA] which affects stress granule assembly, in NIH 3T3 Cells (PMID 29576526)
- [Thapsigargin affects the localization of BRCA1 mRNA] which affects stress granule assembly, in NIH 3T3 Cells (PMID 29576526)
- [Thapsigargin affects the localization of CREB1 mRNA] which affects stress granule assembly, in NIH 3T3 Cells (PMID 29576526)
- [Thapsigargin affects the localization of RICTOR mRNA] which affects stress granule assembly, in NIH 3T3 Cells (PMID 29576526)
- [Thapsigargin affects the localization of XIAP mRNA] which affects stress granule assembly, in NIH 3T3 Cells (PMID 29576526)
- Thapsigargin inhibits the reaction [HRAS protein results in increased vacuole organization], in Keratinocytes, Cells, Cultured (PMID 24898257)
- Thapsigargin inhibits the reaction [PPARD gene mutant form affects the reaction [HRAS protein results in increased vacuole organization]], in Keratinocytes, Cells, Cultured (PMID 24898257)
